ethanolaminium(1+)
Type: small molecule
Organism: Homo sapiens
Identifier: CHEBI:57603

Targets:
1. ethanolaminium(1+) (small molecule) up-regulates the quantity of O-phosphonatoethanaminium(1-) (small molecule) as its precursor. PMID 29928787